1-(9Z-octadecenoyl)-sn-glycero-3-phosphoethanolamine + H2O = sn-glycero-3-phosphoethanolamine + (9Z)-octadecenoate + H(+)
Rhea reaction RHEA:40895

Left side:
- 1-(9Z-octadecenoyl)-sn-glycero-3-phosphoethanolamine [1-oleoyl-sn-glycero-3-phosphoethanolamine zwitterion]: CHEBI:74971; formula C23H46NO7P, charge 0; SMILES CCCCCCCC/C=C\CCCCCCCC(=O)OC[C@@H](O)COP(=O)([O-])OCC[NH3+]
- H2O [water]: CHEBI:15377; formula H2O, charge 0; SMILES O
Right side:
- sn-glycero-3-phosphoethanolamine [2-ammonioethyl (2R)-2,3-dihydroxypropyl phosphate zwitterion]: CHEBI:143890; formula C5H14NO6P, charge 0; SMILES [NH3+]CCOP(=O)([O-])OC[C@H](O)CO
- (9Z)-octadecenoate [oleate]: CHEBI:30823; formula C18H33O2, charge -1; SMILES CCCCCCCC/C=C\CCCCCCCC(=O)[O-]
- H(+) [hydron]: CHEBI:15378; formula H, charge 1; SMILES [H+]
Reaction SMILES (left to right): CCCCCCCC/C=C\CCCCCCCC(=O)OC[C@@H](O)COP(=O)([O-])OCC[NH3+].[H]O[H]>>[NH3+]CCOP(=O)([O-])OC[C@H](O)CO.CCCCCCCC/C=C\CCCCCCCC(=O)[O-].[H+]
Status: approved, chemically balanced.
Specific form of: a 1-acyl-sn-glycero-3-phosphoethanolamine + H2O = sn-glycero-3-phosphoethanolamine + a fatty acid + H(+) (RHEA:32967)

Enzymes curated in Swiss-Prot (14 proteins, 8 organisms):
- Mus musculus (Mouse): Aspg, 60 kDa lysophospholipase (A0JNU3; physiological direction left-to-right; by similarity); Pnpla7, Patatin-like phospholipase domain-containing protein 7 (A2AJ88; physiological direction left-to-right; experimental; PMID:28887301); Abhd12, Lysophosphatidylserine lipase ABHD12 (Q99LR1; physiological direction left-to-right; experimental; PMID:23297193)
- Rattus norvegicus (Rat): Aspg, 60 kDa lysophospholipase (O88202; physiological direction left-to-right; experimental; PMID:8119970); Pnpla7, Patatin-like phospholipase domain-containing protein 7 (Q5BK26; physiological direction left-to-right; by similarity); Abhd12, Lysophosphatidylserine lipase ABHD12 (Q6AYT7; by similarity)
- Bos taurus (Bovine): ABHD12, Lysophosphatidylserine lipase ABHD12 (Q08DW9; by similarity)
- Danio rerio (Zebrafish) (Brachydanio rerio): abhd12, Lysophosphatidylserine lipase ABHD12 (Q08C93; by similarity)
- Gallus gallus (Chicken): ABHD12, Lysophosphatidylserine lipase ABHD12 (Q5ZIN0; by similarity)
- Homo sapiens (Human): PNPLA7, Patatin-like phospholipase domain-containing protein 7 (Q6ZV29; physiological direction left-to-right; by similarity); ASPG, 60 kDa lysophospholipase (Q86U10; physiological direction left-to-right; by similarity); ABHD12, Lysophosphatidylserine lipase ABHD12 (Q8N2K0; by similarity)
- Macaca fascicularis (Crab-eating macaque) (Cynomolgus monkey): ABHD12, Lysophosphatidylserine lipase ABHD12 (Q4R766; by similarity)
- Xenopus tropicalis (Western clawed frog) (Silurana tropicalis): abhd12, Lysophosphatidylserine lipase ABHD12 (B4F753; by similarity)

Literature: PMID:38447580, PMID:28887301, PMID:8119970, PMID:23297193
